De Novo Triacylglycerol Biosynthesis
Source: PathBank, through Pathway Commons. Organism: Homo sapiens.
The pairs below are inferred automatically from reactions and complexes. Any citations are for those, not for the pair itself.

Network:
AGPAT1 catalyses a step that precedes the step catalysed by LPIN1 [PMID 9212163, 9461603, 15367102, 16495223, 16620771, 16704971 and 7 more].
LPIN1 catalyses a step that precedes the step catalysed by DGAT1 [PMID 9756920, 11481335, 11672446, 14521909, 15671038, 17158099 and 1 more].
sn-glycerol 3-phosphate is consumed under control of GPAM.
dihydroxyacetone phosphate is consumed under control of GPD1.
1,2-diacyl-sn-glycerol is consumed under control of DGAT1 [PMID 9756920, 11481335, 11672446, 14521909, 15671038].
long-chain fatty acyl-CoA is consumed under control of AGPAT1, DGAT1, GPAM.
sn-glycerol 3-phosphate is used to produce Coenzyme A.
dihydroxyacetone phosphate is used to produce sn-glycerol 3-phosphate.
1,2-diacyl-sn-glycerol is used to produce Coenzyme A; triglyceride [PMID 9756920, 11481335, 11672446, 14521909, 15364929, 15671038].
long-chain fatty acyl-CoA is used to produce Coenzyme A, triglyceride.
Each of AGPAT1, GPAM controls production of Coenzyme A.
DGAT1 controls production of Coenzyme A; triglyceride [PMID 9756920, 11481335, 11672446, 14521909, 15671038].
GPD1 controls production of sn-glycerol 3-phosphate.
LPIN1 controls production of 1,2-diacyl-sn-glycerol [PMID 17158099, 18694939].
Each of sn-glycerol 3-phosphate, 1,2-diacyl-sn-glycerol reacts with long-chain fatty acyl-CoA.

Genes (5): AGPAT1, DGAT1, GPAM, GPD1, LPIN1
Small molecules (6): 1,2-diacyl-sn-glycerol; Coenzyme A; dihydroxyacetone phosphate; long-chain fatty acyl-CoA; sn-glycerol 3-phosphate; triglyceride